# Ganglioside SB1a(d20:0)

SwissLipids class SLM:000758383.
Synonyms: 3-O-sulfo-beta-D-galactosyl-(1->3)-N-acetyl-beta-D-galactosaminyl-(1->4)-(3-O-sulfo)-beta-D-galactosyl-(1->4)-beta-D-glucosyl-(1<->1')-ceramide(d20:0)(2-)
Parent class: 3-O-sulfo-beta-D-galactosyl-(1->3)-N-acetyl-beta-D-galactosaminyl-(1->4)-(3-O-sulfo)-beta-D-galactosyl-(1->4)-beta-D-glucosyl-(11')-ceramide(2-)
Formula: C47H83N2O29S2R
SMILES: O[C@H]1[C@H](O[C@@H](O[C@@H]2[C@H]([C@H](O[C@@H]3[C@H](OS(=O)(=O)[O-])[C@H]([C@H](O[C@@H]4[C@H](O[C@@H](OC[C@@H]([C@@H](CCCCCCCCCCCCCCCCC)O)NC(=O)*)[C@@H]([C@H]4O)O)CO)O[C@@H]3CO)O)O[C@H](CO)[C@@H]2O)NC(C)=O)[C@@H]([C@H]1OS(=O)(=O)[O-])O)CO
ChEBI: CHEBI:142175
Lipid structures in the class: 85